HCAR2 (G protein-coupled receptor 109A)
Signalling relations curated in SPIKE. Organism: Homo sapiens.

- Member of: Rhodopsin-delta (family)